Pathway figure: Metabolic origin and regulatory machinery of protein lactylation
Paper: Lactate metabolism and lactylation in female reproductive diseases: From metabolic rewiring to biomarkers and translational therapeutics. Jiajun Qiao, et al. Clin Transl Med. 2026 Jun;16(6). PMC13269852, F1
Possible Homo sapiens genes, matched automatically to the figure's text: KAT2A, KAT8, AARS1, AARS2, HDAC3, HDAC2, HDAC1, LDHA, SIRT3, SIRT1

Caption: Metabolic origin and regulatory machinery of protein lactylation. (A) Under glycolytic conditions, glucose enters cells through glucose transporters and is converted to pyruvate through glycolysis. Pyruvate is then converted to lactate by LDHA, particularly under Warburg‐like metabolic conditions. Intracellular lactate may accumulate or be transported across the plasma membrane through MCTs, thereby influencing the lactate pool available for downstream lactylation. (B) Lactylation is regulated by writer, eraser and reader layers. In the canonical lactyl‐CoA‐dependent pathway, lactate‐derived lactyl‐CoA serves as a donor for p300/KAT2A/KAT8‐associated lysine lactylation of histone and non‐histone proteins. In parallel, AARS1/2 may mediate an ATP‐dependent, lactyl‐CoA‐independent form of protein lactylation. Lactylation marks may be removed by delactylases, including HDAC1–3 and SIRT1/3. Bona fide reader proteins that specifically recognise lactylated lysine residues remain poorly defined. Notation: Solid arrows denote experimentally supported or established pathways; dashed arrows denote proposed or incompletely defined mechanisms. Abbreviations: GLUT, glucose transporter; LDHA, lactate dehydrogenase A; MCT, monocarboxylate transporter; CoA, coenzyme A; ATP, adenosine triphosphate; AARS1/2, alanyl‐tRNA synthetase 1/2; KAT2A/KAT8, lysine acetyltransferase 2A/8; HDAC, histone deacetylase; SIRT, sirtuin; H3Kla, histone H3 lysine lactylation
